acetate CoA-transferase
Rhea reaction RHEA:13381

Enzyme classification: EC 2.8.3.8, acetate CoA-transferase
Equation: an acyl-CoA + acetate = a carboxylate + acetyl-CoA
Left side:
- an acyl-CoA [acyl-CoA(4−)]: CHEBI:58342; formula C22H31N7O17P3SR, charge -4; SMILES [1*]C(=O)SCCNC(=O)CCNC(=O)[C@H](O)C(C)(C)COP(=O)([O-])OP(=O)([O-])OC[C@H]1O[C@@H](n2cnc3c(N)ncnc32)[C@H](O)[C@@H]1OP(=O)([O-])[O-]
- acetate: CHEBI:30089; formula C2H3O2, charge -1; SMILES CC(=O)[O-]
Right side:
- a carboxylate [carboxylic acid anion]: CHEBI:29067; formula CO2R, charge -1; SMILES [1*]C(=O)[O-]
- acetyl-CoA [acetyl-CoA(4−)]: CHEBI:57288; formula C23H34N7O17P3S, charge -4; SMILES CC(=O)SCCNC(=O)CCNC(=O)[C@H](O)C(C)(C)COP(=O)([O-])OP(=O)([O-])OC[C@H]1O[C@@H](n2cnc3c(N)ncnc32)[C@H](O)[C@@H]1OP(=O)([O-])[O-]
Reaction SMILES (left to right): [1*]C(=O)SCCNC(=O)CCNC(=O)[C@H](O)C(C)(C)COP(=O)([O-])OP(=O)([O-])OC[C@H]1O[C@@H](N2C=NC3=C2N=CN=C3N)[C@H](O)[C@@H]1OP(=O)([O-])[O-].CC(=O)[O-]>>[1*]C(=O)[O-].CC(=O)SCCNC(=O)CCNC(=O)[C@H](O)C(C)(C)COP(=O)([O-])OP(=O)([O-])OC[C@H]1O[C@@H](N2C=NC3=C2N=CN=C3N)[C@H](O)[C@@H]1OP(=O)([O-])[O-]
Status: approved, chemically balanced.
Gene Ontology function: GO:0008775 acetate CoA-transferase activity
Cross-references: EcoCyc ACECOATRANS-RXN; MetaCyc ACECOATRANS-RXN; KEGG R00393

Enzymes curated in Swiss-Prot (6 proteins, 3 organisms):
- Escherichia coli (strain K12): ydiF, Acetate CoA-transferase YdiF (P37766; experimental; PMID:36333310); atoD, Acetate CoA-transferase subunit alpha (P76458; experimental; PMID:1103739, PMID:1103741, PMID:3025185); atoA, Acetate CoA-transferase subunit beta (P76459; experimental; PMID:1103739, PMID:1103741, PMID:3025185)
- Escherichia coli O157:H7: ydiF, Acetate CoA-transferase YdiF (Q8X5X6; experimental; PMID:16253988)
- Haemophilus influenzae (strain ATCC 51907 / DSM 11121 / KW20 / Rd): atoA, Acetate CoA-transferase subunit beta (P44874; by similarity); atoD, Acetate CoA-transferase subunit alpha (P44875; by similarity)

Literature: PMID:16253988, PMID:4884054
